MNXR177567: RXN-9746.c

Reaction: 4-nitroso-2,6-dinitrotoluene + H2O = 2,4,6-trinitrotoluene
Not balanced or not checked.

The same reaction in each source database:
- ModelSEED rxn25805 (RXN-9746.c): 2 H+ + Trinitrotoluene = H2O + 4-NO-2,6-dinitrotoluene
